hectochlorin biosynthesis (MetaCyc pathway; reactions matched in BKMS-react)

1. ATP + a medium-chain fatty acid + a holo-[acyl-carrier protein] = AMP + diphosphate + a medium-chain acyl-[acyl-carrier protein]
   enzyme: long-chain-fatty-acid-[acyl-carrier-protein] ligase (EC 6.2.1.20) [Escherichia coli K-12 aas; Arabidopsis thaliana AAE15]; medium-chain-fatty-acid-[acyl-carrier-protein] ligase (EC 6.2.1.47)
   note: natural substrates, generic, protein
   ids: MetaCyc RXN-16468; BRENDA BR51785
2. hexanoyl-[acp] + dioxygen + chloride + 2-oxoglutarate + H+ = 5,5-dichlorohexanoyl-[acp] + H2O + succinate + CO2
   enzyme:  (EC 1.14.11)
   note: natural substrates
   ids: MetaCyc RXN-23056
3. 3-methyl-2-hydroxybutanoyl-[PCP1 domain within HctE NRPS] + dioxygen + reduced ferredoxin [iron-sulfur] cluster + H+ = 2,3-dihydroxy-3-methylbutanoyl-[PCP1 domain within HctE NRPS] + H2O + oxidized ferredoxin [iron-sulfur] cluster
   enzyme:  (EC 1.14.15)
   note: natural substrates, generic, protein
   ids: MetaCyc RXN-23059
4. 3-methyl-2-hydroxybutanoyl-[PCP1 domain within HctF NRPS] + dioxygen + reduced ferredoxin [iron-sulfur] cluster + H+ = 2,3-dihydroxy-3-methylbutanoyl-[PCP1 domain within HctF NRPS] + H2O + oxidized ferredoxin [iron-sulfur] cluster
   enzyme:  (EC 1.14.15)
   note: natural substrates, generic, protein
   ids: MetaCyc RXN-23064
5. 5,5-dichlorohexanoyl-[acp] + holo acp domain within [HctD PKS] + malonyl-CoA + S-adenosyl-L-methionine + NADPH + H+ = 7,7-dichloro-3-hydroxyl-2-methyloctanoyl-[acp domain within HctD PKS] + soluble [acyl-carrier protein] + coenzyme A + CO2 + S-adenosyl-L-homocysteine + NADP+
   enzyme: no enzyme assigned
   note: natural substrates, generic, protein
   ids: MetaCyc RXN-23057
6. 3-methyl-2-oxobutanoate + holo PCP1 domain within [HctE NRPS] + ATP + NADPH + H+ = 3-methyl-2-hydroxybutanoyl-[PCP1 domain within HctE NRPS] + AMP + diphosphate + NADP+
   enzyme: no enzyme assigned
   note: natural substrates, protein
   ids: MetaCyc RXN-23058
7. 3-methyl-2-oxobutanoate + holo PCP1 domain within [HctF NRPS] + ATP + NADPH + H+ = 3-methyl-2-hydroxybutanoyl-[PCP1 domain within HctF NRPS] + AMP + diphosphate + NADP+
   enzyme: no enzyme assigned
   note: natural substrates, protein
   ids: MetaCyc RXN-23063
8. L-cysteine + holo PCP2 domain within [HctE NRPS] + ATP = L-cysteinyl-[PCP2 domain within HctE NRPS] + AMP + diphosphate
   enzyme: L-cysteine-[L-cysteinyl-carrier protein] ligase (EC 6.2.1.69)
   note: natural substrates, protein
   ids: MetaCyc RXN-23061
9. L-cysteine + holo PCP2 domain within [HctF NRPS] + ATP = L-cysteinyl-[PCP2 domain within HctF NRPS] + AMP + diphosphate
   enzyme: L-cysteine-[L-cysteinyl-carrier protein] ligase (EC 6.2.1.69)
   note: natural substrates, protein
   ids: MetaCyc RXN-23065
10. 2-[(7,7-dichloro-3-hydroxy-2-methyloctanoyl)oxy]-3-hydroxy-3-methylbutanoyl-[PCP1 domain within HctE NRPS] + L-cysteinyl-[PCP2 domain within HctE NRPS] + FMN = holo PCP1 domain within [HctE NRPS] + hectochlorin intermediate-[HctE NRPS] + H2O + FMNH2
   enzyme: no enzyme assigned
   note: natural substrates, generic, protein
   ids: MetaCyc RXN-23062
11. acetyl-CoA + deacetyl-hectochlorin = hectochlorin + coenzyme A
   enzyme: no enzyme assigned
   note: natural substrates
   ids: MetaCyc RXN-23069
12. 7,7-dichloro-3-hydroxyl-2-methyloctanoyl-[acp domain within HctD PKS] + 2,3-dihydroxy-3-methylbutanoyl-[PCP1 domain within HctE NRPS] = holo acp domain within [HctD PKS] + 2-[(7,7-dichloro-3-hydroxy-2-methyloctanoyl)oxy]-3-hydroxy-3-methylbutanoyl-[PCP1 domain within HctE NRPS]
   enzyme: no enzyme assigned
   note: natural substrates, protein
   ids: MetaCyc RXN-23060
13. hectochlorin intermediate-[HctE NRPS] + 2,3-dihydroxy-3-methylbutanoyl-[PCP1 domain within HctF NRPS] = holo PCP2 domain within [HctE NRPS] + hectochlorin intermediate-[HctF NRPS] 1
   enzyme: no enzyme assigned
   note: natural substrates, generic, protein
   ids: MetaCyc RXN-23067
14. hectochlorin intermediate-[HctF NRPS] 1 + L-cysteinyl-[PCP2 domain within HctF NRPS] + NADP+ = holo PCP2 domain within [HctE NRPS] + hectochlorin intermediate-[HctF NRPS] 2 + H2O + NADPH + H+
   enzyme: no enzyme assigned
   note: natural substrates, generic, protein
   ids: MetaCyc RXN-23066
15. hectochlorin intermediate-[HctF NRPS] 2 = deacetyl-hectochlorin + holo PCP2 domain within [HctF NRPS]
   enzyme: no enzyme assigned
   note: natural substrates, generic, protein
   ids: MetaCyc RXN-23068
Gene names in square brackets are Swiss-Prot proteins with that EC number.